RHEA:75755: (10E)-octadecenoate + H2O = 10-hydroxyoctadecanoate

Left side:
- (10E)-octadecenoate: CHEBI:194438; formula C18H33O2, charge -1; SMILES CCCCCCC/C=C/CCCCCCCCC(=O)[O-]
- H2O [water]: CHEBI:15377; formula H2O, charge 0; SMILES O
Right side:
- 10-hydroxyoctadecanoate: CHEBI:143089; formula C18H35O3, charge -1; SMILES CCCCCCCCC(O)CCCCCCCCC(=O)[O-]
Reaction SMILES (left to right): CCCCCCC/C=C/CCCCCCCCC(=O)[O-].[H]O[H]>>CCCCCCCCC(O)CCCCCCCCC(=O)[O-]
Status: approved, chemically balanced.

Enzymes curated in Swiss-Prot (1 proteins, 1 organisms):
- Lactiplantibacillus plantarum (Lactobacillus plantarum): cla-hy, Linoleate hydratase (G9MAP1; physiological direction right-to-left; experimental; PMID:24127592)

Literature: PMID:24127592
